RHEA:51456: N-(9Z-octadecenoyl)-L-isoleucine + H2O = L-isoleucine + (9Z)-octadecenoate

Left side:
- N-(9Z-octadecenoyl)-L-isoleucine [N-oleoyl-L-isoleucinate]: CHEBI:134121; formula C24H44NO3, charge -1; SMILES CCCCCCCC/C=C\CCCCCCCC(=O)N[C@H](C(=O)[O-])[C@@H](C)CC
- H2O [water]: CHEBI:15377; formula H2O, charge 0; SMILES O
Right side:
- L-isoleucine [L-isoleucine zwitterion]: CHEBI:58045; formula C6H13NO2, charge 0; SMILES CC[C@H](C)[C@H]([NH3+])C(=O)[O-]
- (9Z)-octadecenoate [oleate]: CHEBI:30823; formula C18H33O2, charge -1; SMILES CCCCCCCC/C=C\CCCCCCCC(=O)[O-]
Reaction SMILES (left to right): CCCCCCCC/C=C\CCCCCCCC(=O)N[C@H](C(=O)[O-])[C@@H](C)CC.[H]O[H]>>CC[C@H](C)[C@H]([NH3+])C(=O)[O-].CCCCCCCC/C=C\CCCCCCCC(=O)[O-]
Status: approved, chemically balanced.
Gene Ontology function: GO:0004046 aminoacylase activity
Specific form of: an N-(fatty acyl)-L-isoleucine + H2O = L-isoleucine + a fatty acid (RHEA:64212)

Literature: PMID:27374330
